ITGA8 (integrin, alpha 8)
Signalling relations curated in SPIKE. Organism: Homo sapiens.

- Member of: Integrin, alpha/beta1 (complex); Integrins, alpha (family)